Relations of Homo sapiens BCL9L in Comparative Toxicogenomics Database, through Pathway Commons
Gene-to-gene relations here were derived automatically, often by joining two papers through a shared chemical. They need not mean that one gene acts on the other.

BCL9L is affected by 2,2',4,4'-Tetrabromodiphenyl ether [PMID 31675489]; 2,4,6-tribromophenol [PMID 31675489]; Arsenic [PMID 25304211]; CGP 52608 [PMID 28238834]; FR900359 [PMID 37730182]; Lactic Acid [PMID 30851411]; N(alpha)-methyl-L-tryptophan [PMID 31054353]; Resveratrol [PMID 23557933]; S-(1,2-dichlorovinyl)-L-cysteine [PMID 33725128, 35811015]; afimoxifene [PMID 21233418]; aflatoxin B1 [PMID 22100608]; aristolochic acid A [PMID 33212167]; benzo[a]pyrene diol epoxide I [PMID 19150397]; beta-naphthoflavone [PMID 32858204]; bisphenol A [PMID 25047013, 25181051, 30816183, 31675489, 34947998, 36232920]; butanal [PMID 26079696]; cadmium atom [PMID 35301059]; caffeine [PMID 35688186]; coumarin [PMID 35688186]; coumestrol [PMID 19167446]; cyclosporin A [PMID 25562108]; decabromodiphenyl ether [PMID 31675489]; dicrotophos [PMID 28302478]; estrogen [PMID 21233418]; hexadecanoic acid [PMID 28073184].
BCL9L is affected by lipopolysaccharide [PMID 35811015]; menadione [PMID 31238027]; pentanal [PMID 26079696]; titanium dioxide [PMID 34973136]; urethane [PMID 28818685]; valproic acid [PMID 17963808, 25979313, 29154799].
BCL9L is in a complex with RORA.